Curated chemical-gene interactions, Comparative Toxicogenomics Database (part 2 of 3)
Organism: Gadus morhua

- [perfluorooctane sulfonic acid co-treated with the compound co-treated with perfluoro-n-nonanoic acid] results in increased expression of FKBP1B mRNA (PMID 33138996)
- [perfluorooctane sulfonic acid co-treated with the compound co-treated with perfluoro-n-nonanoic acid] results in increased expression of FKBP5 mRNA (PMID 33138996)
- [perfluorooctane sulfonic acid co-treated with the compound co-treated with perfluoro-n-nonanoic acid] results in decreased expression of FKRP mRNA (PMID 33138996)
- [perfluorooctane sulfonic acid co-treated with the compound co-treated with perfluoro-n-nonanoic acid] results in increased expression of FNDC1 mRNA (PMID 33138996)
- [perfluorooctane sulfonic acid co-treated with the compound co-treated with perfluoro-n-nonanoic acid] results in increased expression of FOSL1A mRNA (PMID 33138996)
- [perfluorooctane sulfonic acid co-treated with the compound co-treated with perfluoro-n-nonanoic acid] results in increased expression of FOSL2 mRNA (PMID 33138996)
- [perfluorooctane sulfonic acid co-treated with the compound co-treated with perfluoro-n-nonanoic acid] results in increased expression of FOXL2B mRNA (PMID 33138996)
- [perfluorooctane sulfonic acid co-treated with the compound co-treated with perfluoro-n-nonanoic acid] results in increased expression of FRMD4BB mRNA (PMID 33138996)
- [perfluorooctane sulfonic acid co-treated with the compound co-treated with perfluoro-n-nonanoic acid] results in increased expression of FRMD6 mRNA (PMID 33138996)
- [perfluorooctane sulfonic acid co-treated with the compound co-treated with perfluoro-n-nonanoic acid] results in increased expression of FSTL1B mRNA (PMID 33138996)
- [perfluorooctane sulfonic acid co-treated with the compound co-treated with perfluoro-n-nonanoic acid] results in increased expression of FSTL3 mRNA (PMID 33138996)
- [perfluorooctane sulfonic acid co-treated with the compound co-treated with perfluoro-n-nonanoic acid] results in increased expression of FSTL5 mRNA (PMID 33138996)
- [perfluorooctane sulfonic acid co-treated with the compound co-treated with perfluoro-n-nonanoic acid] results in decreased expression of FTCD mRNA (PMID 33138996)
- [perfluorooctane sulfonic acid co-treated with the compound co-treated with perfluoro-n-nonanoic acid] results in increased expression of GABBR1A mRNA (PMID 33138996)
- [perfluorooctane sulfonic acid co-treated with the compound co-treated with perfluoro-n-nonanoic acid] results in increased expression of GABRA4 mRNA (PMID 33138996)
- [perfluorooctane sulfonic acid co-treated with the compound co-treated with perfluoro-n-nonanoic acid] results in increased expression of GADD45AA mRNA (PMID 33138996)
- [perfluorooctane sulfonic acid co-treated with the compound co-treated with perfluoro-n-nonanoic acid] results in increased expression of GADD45AB mRNA (PMID 33138996)
- [perfluorooctane sulfonic acid co-treated with the compound co-treated with perfluoro-n-nonanoic acid] results in increased expression of GADD45GA mRNA (PMID 33138996)
- [perfluorooctane sulfonic acid co-treated with the compound co-treated with perfluoro-n-nonanoic acid] results in increased expression of GAS7 mRNA (PMID 33138996)
- [perfluorooctane sulfonic acid co-treated with the compound co-treated with perfluoro-n-nonanoic acid] results in increased expression of GATA6 mRNA (PMID 33138996)
- [perfluorooctane sulfonic acid co-treated with the compound co-treated with perfluoro-n-nonanoic acid] results in increased expression of GDPD5A mRNA (PMID 33138996)
- [perfluorooctane sulfonic acid co-treated with the compound co-treated with perfluoro-n-nonanoic acid] results in decreased expression of GGT1A mRNA (PMID 33138996)
- [perfluorooctane sulfonic acid co-treated with the compound co-treated with perfluoro-n-nonanoic acid] results in increased expression of GJB7 mRNA (PMID 33138996)
- [perfluorooctane sulfonic acid co-treated with the compound co-treated with perfluoro-n-nonanoic acid] results in increased expression of GNG2 mRNA (PMID 33138996)
- [perfluorooctane sulfonic acid co-treated with the compound co-treated with perfluoro-n-nonanoic acid] results in increased expression of GRAP2B mRNA (PMID 33138996)
- [perfluorooctane sulfonic acid co-treated with the compound co-treated with perfluoro-n-nonanoic acid] results in increased expression of GRB10B mRNA (PMID 33138996)
- [perfluorooctane sulfonic acid co-treated with the compound co-treated with perfluoro-n-nonanoic acid] results in increased expression of GRB14 mRNA (PMID 33138996)
- [perfluorooctane sulfonic acid co-treated with the compound co-treated with perfluoro-n-nonanoic acid] results in increased expression of GRM7 mRNA (PMID 33138996)
- [perfluorooctane sulfonic acid co-treated with the compound co-treated with perfluoro-n-nonanoic acid] results in increased expression of GSNA mRNA (PMID 33138996)
- [perfluorooctane sulfonic acid co-treated with the compound co-treated with perfluoro-n-nonanoic acid] results in increased expression of H1F0 mRNA (PMID 33138996)
- [perfluorooctane sulfonic acid co-treated with the compound co-treated with perfluoro-n-nonanoic acid] results in increased expression of HAS2 mRNA (PMID 33138996)
- [perfluorooctane sulfonic acid co-treated with the compound co-treated with perfluoro-n-nonanoic acid] results in increased expression of HBAE1.3 mRNA (PMID 33138996)
- [perfluorooctane sulfonic acid co-treated with the compound co-treated with perfluoro-n-nonanoic acid] results in increased expression of HBBE2 mRNA (PMID 33138996)
- [perfluorooctane sulfonic acid co-treated with the compound co-treated with perfluoro-n-nonanoic acid] results in increased expression of HEY1 mRNA (PMID 33138996)
- [perfluorooctane sulfonic acid co-treated with the compound co-treated with perfluoro-n-nonanoic acid] results in increased expression of HIVEP2A mRNA (PMID 33138996)
- [Ethinyl Estradiol co-treated with Chlorpyrifos co-treated with Diethylhexyl Phthalate co-treated with the compound] results in decreased expression of HMGCRA mRNA (PMID 27388235)
- [perfluorooctane sulfonic acid co-treated with the compound co-treated with perfluoro-n-nonanoic acid] results in increased expression of HORMAD1 mRNA (PMID 33138996)
- [perfluorooctane sulfonic acid co-treated with the compound co-treated with perfluoro-n-nonanoic acid] results in increased expression of HSP90AA1.1 mRNA (PMID 33138996)
- [perfluorooctane sulfonic acid co-treated with the compound co-treated with perfluoro-n-nonanoic acid] results in increased expression of HSP90AA1.2 mRNA (PMID 33138996)
- [perfluorooctane sulfonic acid co-treated with the compound co-treated with perfluoro-n-nonanoic acid] results in increased expression of HSPA2 mRNA (PMID 33138996)
- [perfluorooctane sulfonic acid co-treated with the compound co-treated with perfluoro-n-nonanoic acid] results in increased expression of HSPB1 mRNA (PMID 33138996)
- [perfluorooctane sulfonic acid co-treated with the compound co-treated with perfluoro-n-nonanoic acid] results in increased expression of HSPB7 mRNA (PMID 33138996)
- [perfluorooctane sulfonic acid co-treated with the compound co-treated with perfluoro-n-nonanoic acid] results in increased expression of HSPB8 mRNA (PMID 33138996)
- [perfluorooctane sulfonic acid co-treated with the compound co-treated with perfluoro-n-nonanoic acid] results in increased expression of HTRA1B mRNA (PMID 33138996)
- [perfluorooctane sulfonic acid co-treated with the compound co-treated with perfluoro-n-nonanoic acid] results in increased expression of HTRA3 mRNA (PMID 33138996)
- [perfluorooctane sulfonic acid co-treated with the compound co-treated with perfluoro-n-nonanoic acid] results in increased expression of IFI35 mRNA (PMID 33138996)
- [perfluorooctane sulfonic acid co-treated with the compound co-treated with perfluoro-n-nonanoic acid] results in decreased expression of IGF1RA mRNA (PMID 33138996)
- [perfluorooctane sulfonic acid co-treated with the compound co-treated with perfluoro-n-nonanoic acid] results in increased expression of IGFBP1A mRNA (PMID 33138996)
- [perfluorooctane sulfonic acid co-treated with the compound co-treated with perfluoro-n-nonanoic acid] results in increased expression of IGFBP3 mRNA (PMID 33138996)
- [perfluorooctane sulfonic acid co-treated with the compound co-treated with perfluoro-n-nonanoic acid] results in increased expression of IGFBP5A mRNA (PMID 33138996)
- [perfluorooctane sulfonic acid co-treated with the compound co-treated with perfluoro-n-nonanoic acid] results in increased expression of IGFLR1 mRNA (PMID 33138996)
- [perfluorooctane sulfonic acid co-treated with the compound co-treated with perfluoro-n-nonanoic acid] results in increased expression of IKBKB mRNA (PMID 33138996)
- [perfluorooctane sulfonic acid co-treated with the compound co-treated with perfluoro-n-nonanoic acid] results in decreased expression of IL17RD mRNA (PMID 33138996)
- [perfluorooctane sulfonic acid co-treated with the compound co-treated with perfluoro-n-nonanoic acid] results in increased expression of INAB mRNA (PMID 33138996)
- [perfluorooctane sulfonic acid co-treated with the compound co-treated with perfluoro-n-nonanoic acid] results in decreased expression of INTS2 mRNA (PMID 33138996)
- [perfluorooctane sulfonic acid co-treated with the compound co-treated with perfluoro-n-nonanoic acid] results in increased expression of IRF7 mRNA (PMID 33138996)
- [perfluorooctane sulfonic acid co-treated with the compound co-treated with perfluoro-n-nonanoic acid] results in increased expression of IRF9 mRNA (PMID 33138996)
- [perfluorooctane sulfonic acid co-treated with the compound co-treated with perfluoro-n-nonanoic acid] results in increased expression of ISYNA1 mRNA (PMID 33138996)
- [perfluorooctane sulfonic acid co-treated with the compound co-treated with perfluoro-n-nonanoic acid] results in increased expression of ITGB1A mRNA (PMID 33138996)
- [perfluorooctane sulfonic acid co-treated with the compound co-treated with perfluoro-n-nonanoic acid] results in increased expression of ITPKA mRNA (PMID 33138996)
- [perfluorooctane sulfonic acid co-treated with the compound co-treated with perfluoro-n-nonanoic acid] results in increased expression of JUND mRNA (PMID 33138996)
- [perfluorooctane sulfonic acid co-treated with the compound co-treated with perfluoro-n-nonanoic acid] results in decreased expression of KANK1 mRNA (PMID 33138996)
- [perfluorooctane sulfonic acid co-treated with the compound co-treated with perfluoro-n-nonanoic acid] results in increased expression of KANK2 mRNA (PMID 33138996)
- [perfluorooctane sulfonic acid co-treated with the compound co-treated with perfluoro-n-nonanoic acid] results in increased expression of KCNJ3A mRNA (PMID 33138996)
- [perfluorooctane sulfonic acid co-treated with the compound co-treated with perfluoro-n-nonanoic acid] results in increased expression of KCNJ9 mRNA (PMID 33138996)
- [perfluorooctane sulfonic acid co-treated with the compound co-treated with perfluoro-n-nonanoic acid] results in increased expression of KCNN4 mRNA (PMID 33138996)
- [perfluorooctane sulfonic acid co-treated with the compound co-treated with perfluoro-n-nonanoic acid] results in decreased expression of KDM6A mRNA (PMID 33138996)
- [perfluorooctane sulfonic acid co-treated with the compound co-treated with perfluoro-n-nonanoic acid] results in decreased expression of KIF4 mRNA (PMID 33138996)
- [perfluorooctane sulfonic acid co-treated with the compound co-treated with perfluoro-n-nonanoic acid] results in increased expression of KLF11B mRNA (PMID 33138996)
- [perfluorooctane sulfonic acid co-treated with the compound co-treated with perfluoro-n-nonanoic acid] results in increased expression of KLF12B mRNA (PMID 33138996)
- [perfluorooctane sulfonic acid co-treated with the compound co-treated with perfluoro-n-nonanoic acid] results in increased expression of KLF2B mRNA (PMID 33138996)
- [perfluorooctane sulfonic acid co-treated with the compound co-treated with perfluoro-n-nonanoic acid] results in increased expression of KLF6A mRNA (PMID 33138996)
- [perfluorooctane sulfonic acid co-treated with the compound co-treated with perfluoro-n-nonanoic acid] results in decreased expression of KMT2D mRNA (PMID 33138996)
- [perfluorooctane sulfonic acid co-treated with the compound co-treated with perfluoro-n-nonanoic acid] results in decreased expression of KNTC1 mRNA (PMID 33138996)
- [perfluorooctane sulfonic acid co-treated with the compound co-treated with perfluoro-n-nonanoic acid] results in increased expression of LCAT mRNA (PMID 33138996)
- [perfluorooctane sulfonic acid co-treated with the compound co-treated with perfluoro-n-nonanoic acid] results in increased expression of LCK mRNA (PMID 33138996)
- [perfluorooctane sulfonic acid co-treated with the compound co-treated with perfluoro-n-nonanoic acid] results in increased expression of LCP1 mRNA (PMID 33138996)
- [perfluorooctane sulfonic acid co-treated with the compound co-treated with perfluoro-n-nonanoic acid] results in increased expression of LEF1 mRNA (PMID 33138996)
- [perfluorooctane sulfonic acid co-treated with the compound co-treated with perfluoro-n-nonanoic acid] results in increased expression of LGMN mRNA (PMID 33138996)
- [perfluorooctane sulfonic acid co-treated with the compound co-treated with perfluoro-n-nonanoic acid] results in increased expression of LHFPL6 mRNA (PMID 33138996)
- [perfluorooctane sulfonic acid co-treated with the compound co-treated with perfluoro-n-nonanoic acid] results in increased expression of LHX9 mRNA (PMID 33138996)
- [perfluorooctane sulfonic acid co-treated with the compound co-treated with perfluoro-n-nonanoic acid] results in increased expression of LIN7A mRNA (PMID 33138996)
- [perfluorooctane sulfonic acid co-treated with the compound co-treated with perfluoro-n-nonanoic acid] results in increased expression of LMNA mRNA (PMID 33138996)
- [perfluorooctane sulfonic acid co-treated with the compound co-treated with perfluoro-n-nonanoic acid] results in increased expression of LPAR3 mRNA (PMID 33138996)
- [perfluorooctane sulfonic acid co-treated with the compound co-treated with perfluoro-n-nonanoic acid] results in decreased expression of LRIT3A mRNA (PMID 33138996)
- [perfluorooctane sulfonic acid co-treated with the compound co-treated with perfluoro-n-nonanoic acid] results in increased expression of LTAP1 mRNA (PMID 33138996)
- [perfluorooctane sulfonic acid co-treated with the compound co-treated with perfluoro-n-nonanoic acid] results in increased expression of LTBP1 mRNA (PMID 33138996)
- [perfluorooctane sulfonic acid co-treated with the compound co-treated with perfluoro-n-nonanoic acid] results in increased expression of LTC4S mRNA (PMID 33138996)
- [perfluorooctane sulfonic acid co-treated with the compound co-treated with perfluoro-n-nonanoic acid] results in increased expression of M1AP mRNA (PMID 33138996)
- [perfluorooctane sulfonic acid co-treated with the compound co-treated with perfluoro-n-nonanoic acid] results in increased expression of MAATS1 mRNA (PMID 33138996)
- [perfluorooctane sulfonic acid co-treated with the compound co-treated with perfluoro-n-nonanoic acid] results in increased expression of MAMDC2 mRNA (PMID 33138996)
- [perfluorooctane sulfonic acid co-treated with the compound co-treated with perfluoro-n-nonanoic acid] results in decreased expression of MAML1 mRNA (PMID 33138996)
- [perfluorooctane sulfonic acid co-treated with the compound co-treated with perfluoro-n-nonanoic acid] results in increased expression of MAPK11 mRNA (PMID 33138996)
- [perfluorooctane sulfonic acid co-treated with the compound co-treated with perfluoro-n-nonanoic acid] results in increased expression of MAPK4 mRNA (PMID 33138996)
- [perfluorooctane sulfonic acid co-treated with the compound co-treated with perfluoro-n-nonanoic acid] results in increased expression of MAPKAPK3 mRNA (PMID 33138996)
- [perfluorooctane sulfonic acid co-treated with the compound co-treated with perfluoro-n-nonanoic acid] results in increased expression of MAPRE2 mRNA (PMID 33138996)
- [perfluorooctane sulfonic acid co-treated with the compound co-treated with perfluoro-n-nonanoic acid] results in increased expression of MBNL1 mRNA (PMID 33138996)
- [perfluorooctane sulfonic acid co-treated with the compound co-treated with perfluoro-n-nonanoic acid] results in increased expression of MCAMA mRNA (PMID 33138996)
- [perfluorooctane sulfonic acid co-treated with the compound co-treated with perfluoro-n-nonanoic acid] results in increased expression of MCTP2B mRNA (PMID 33138996)
- [perfluorooctane sulfonic acid co-treated with the compound co-treated with perfluoro-n-nonanoic acid] results in increased expression of MDKA mRNA (PMID 33138996)
- [perfluorooctane sulfonic acid co-treated with the compound co-treated with perfluoro-n-nonanoic acid] results in decreased expression of MECOM mRNA (PMID 33138996)
- [perfluorooctane sulfonic acid co-treated with the compound co-treated with perfluoro-n-nonanoic acid] results in increased expression of MED13A mRNA (PMID 33138996)
- [perfluorooctane sulfonic acid co-treated with the compound co-treated with perfluoro-n-nonanoic acid] results in decreased expression of MED13B mRNA (PMID 33138996)
- [perfluorooctane sulfonic acid co-treated with the compound co-treated with perfluoro-n-nonanoic acid] results in increased expression of MERTKA mRNA (PMID 33138996)
- [perfluorooctane sulfonic acid co-treated with the compound co-treated with perfluoro-n-nonanoic acid] results in increased expression of MID2 mRNA (PMID 33138996)
- [perfluorooctane sulfonic acid co-treated with the compound co-treated with perfluoro-n-nonanoic acid] results in increased expression of MLLT6 mRNA (PMID 33138996)
- [perfluorooctane sulfonic acid co-treated with the compound co-treated with perfluoro-n-nonanoic acid] results in increased expression of MMP2 mRNA (PMID 33138996)
- [perfluorooctane sulfonic acid co-treated with the compound co-treated with perfluoro-n-nonanoic acid] results in increased expression of MPDZ mRNA (PMID 33138996)
- [perfluorooctane sulfonic acid co-treated with the compound co-treated with perfluoro-n-nonanoic acid] results in increased expression of MPEG1.2 mRNA (PMID 33138996)
- [perfluorooctane sulfonic acid co-treated with the compound co-treated with perfluoro-n-nonanoic acid] results in increased expression of MPZL2 mRNA (PMID 33138996)
- [perfluorooctane sulfonic acid co-treated with the compound co-treated with perfluoro-n-nonanoic acid] results in increased expression of MRC1B mRNA (PMID 33138996)
- [perfluorooctane sulfonic acid co-treated with the compound co-treated with perfluoro-n-nonanoic acid] results in increased expression of MSN mRNA (PMID 33138996)
- [perfluorooctane sulfonic acid co-treated with the compound co-treated with perfluoro-n-nonanoic acid] results in increased expression of MST1 mRNA (PMID 33138996)
- [perfluorooctane sulfonic acid co-treated with the compound co-treated with perfluoro-n-nonanoic acid] results in decreased expression of MYH9A mRNA (PMID 33138996)
- [perfluorooctane sulfonic acid co-treated with the compound co-treated with perfluoro-n-nonanoic acid] results in increased expression of MYL9A mRNA (PMID 33138996)
- [perfluorooctane sulfonic acid co-treated with the compound co-treated with perfluoro-n-nonanoic acid] results in increased expression of MYO1F mRNA (PMID 33138996)
- [perfluorooctane sulfonic acid co-treated with the compound co-treated with perfluoro-n-nonanoic acid] results in decreased expression of MYO9AA mRNA (PMID 33138996)
- [perfluorooctane sulfonic acid co-treated with the compound co-treated with perfluoro-n-nonanoic acid] results in increased expression of MYRF mRNA (PMID 33138996)
- [perfluorooctane sulfonic acid co-treated with the compound co-treated with perfluoro-n-nonanoic acid] results in increased expression of NACC2 mRNA (PMID 33138996)
- [perfluorooctane sulfonic acid co-treated with the compound co-treated with perfluoro-n-nonanoic acid] results in decreased expression of NBEAA mRNA (PMID 33138996)
- [perfluorooctane sulfonic acid co-treated with the compound co-treated with perfluoro-n-nonanoic acid] results in increased expression of NCCRP1 mRNA (PMID 33138996)
- [perfluorooctane sulfonic acid co-treated with the compound co-treated with perfluoro-n-nonanoic acid] results in increased expression of NDRG1A mRNA (PMID 33138996)
- [perfluorooctane sulfonic acid co-treated with the compound co-treated with perfluoro-n-nonanoic acid] results in increased expression of NEDD4A mRNA (PMID 33138996)
- [perfluorooctane sulfonic acid co-treated with the compound co-treated with perfluoro-n-nonanoic acid] results in increased expression of NEK7 mRNA (PMID 33138996)
- [perfluorooctane sulfonic acid co-treated with the compound co-treated with perfluoro-n-nonanoic acid] results in increased expression of NELL2A mRNA (PMID 33138996)
- [perfluorooctane sulfonic acid co-treated with the compound co-treated with perfluoro-n-nonanoic acid] results in increased expression of NHERF1A mRNA (PMID 33138996)
- [perfluorooctane sulfonic acid co-treated with the compound co-treated with perfluoro-n-nonanoic acid] results in increased expression of NIBAN2A mRNA (PMID 33138996)
- [perfluorooctane sulfonic acid co-treated with the compound co-treated with perfluoro-n-nonanoic acid] results in increased expression of NID1A mRNA (PMID 33138996)
- [perfluorooctane sulfonic acid co-treated with the compound co-treated with perfluoro-n-nonanoic acid] results in increased expression of NID2A mRNA (PMID 33138996)
- [perfluorooctane sulfonic acid co-treated with the compound co-treated with perfluoro-n-nonanoic acid] results in decreased expression of NIN mRNA (PMID 33138996)
- [perfluorooctane sulfonic acid co-treated with the compound co-treated with perfluoro-n-nonanoic acid] results in increased expression of NOG3 mRNA (PMID 33138996)
- [perfluorooctane sulfonic acid co-treated with the compound co-treated with perfluoro-n-nonanoic acid] results in increased expression of NPTNB mRNA (PMID 33138996)
- [perfluorooctane sulfonic acid co-treated with the compound co-treated with perfluoro-n-nonanoic acid] results in increased expression of NPTX1L mRNA (PMID 33138996)
- [perfluorooctane sulfonic acid co-treated with the compound co-treated with perfluoro-n-nonanoic acid] results in increased expression of NR0B2A mRNA (PMID 33138996)
- [perfluorooctane sulfonic acid co-treated with the compound co-treated with perfluoro-n-nonanoic acid] results in increased expression of NR2F1A mRNA (PMID 33138996)
- [perfluorooctane sulfonic acid co-treated with the compound co-treated with perfluoro-n-nonanoic acid] results in increased expression of NR5A1A mRNA (PMID 33138996)
- [perfluorooctane sulfonic acid co-treated with the compound co-treated with perfluoro-n-nonanoic acid] results in increased expression of NRIP1B mRNA (PMID 33138996)
- [perfluorooctane sulfonic acid co-treated with the compound co-treated with perfluoro-n-nonanoic acid] results in increased expression of NUAK1B mRNA (PMID 33138996)
- [perfluorooctane sulfonic acid co-treated with the compound co-treated with perfluoro-n-nonanoic acid] results in increased expression of ODC1 mRNA (PMID 33138996)
- [perfluorooctane sulfonic acid co-treated with the compound co-treated with perfluoro-n-nonanoic acid] results in increased expression of OGDHB mRNA (PMID 33138996)
- [perfluorooctane sulfonic acid co-treated with the compound co-treated with perfluoro-n-nonanoic acid] results in increased expression of OLFM1 mRNA (PMID 33138996)
- [perfluorooctane sulfonic acid co-treated with the compound co-treated with perfluoro-n-nonanoic acid] results in increased expression of P2RX1 mRNA (PMID 33138996)
- [perfluorooctane sulfonic acid co-treated with the compound co-treated with perfluoro-n-nonanoic acid] results in increased expression of P3H2 mRNA (PMID 33138996)
- [perfluorooctane sulfonic acid co-treated with the compound co-treated with perfluoro-n-nonanoic acid] results in increased expression of P3H4 mRNA (PMID 33138996)
- [perfluorooctane sulfonic acid co-treated with the compound co-treated with perfluoro-n-nonanoic acid] results in increased expression of P4HA1B mRNA (PMID 33138996)
- [perfluorooctane sulfonic acid co-treated with the compound co-treated with perfluoro-n-nonanoic acid] results in increased expression of P4HA2 mRNA (PMID 33138996)
- [perfluorooctane sulfonic acid co-treated with the compound co-treated with perfluoro-n-nonanoic acid] results in increased expression of PCDH10A mRNA (PMID 33138996)
- [perfluorooctane sulfonic acid co-treated with the compound co-treated with perfluoro-n-nonanoic acid] results in increased expression of PCDH7B mRNA (PMID 33138996)
- [perfluorooctane sulfonic acid co-treated with the compound co-treated with perfluoro-n-nonanoic acid] results in increased expression of PDE3A mRNA (PMID 33138996)
- [perfluorooctane sulfonic acid co-treated with the compound co-treated with perfluoro-n-nonanoic acid] results in increased expression of PDE4B mRNA (PMID 33138996)
- [perfluorooctane sulfonic acid co-treated with the compound co-treated with perfluoro-n-nonanoic acid] results in increased expression of PDGFD mRNA (PMID 33138996)
- [perfluorooctane sulfonic acid co-treated with the compound co-treated with perfluoro-n-nonanoic acid] results in decreased expression of PDZD8 mRNA (PMID 33138996)
- [perfluorooctane sulfonic acid co-treated with the compound co-treated with perfluoro-n-nonanoic acid] results in decreased expression of PER2 mRNA (PMID 33138996)
- [perfluorooctane sulfonic acid co-treated with the compound co-treated with perfluoro-n-nonanoic acid] results in decreased expression of PGAP1 mRNA (PMID 33138996)
- [perfluorooctane sulfonic acid co-treated with the compound co-treated with perfluoro-n-nonanoic acid] results in increased expression of PGM5 mRNA (PMID 33138996)

Compound: perfluorooctanoic acid (MeSH C023036)
